Pathway: malonyl-CoA biosynthesis
Organism: Leuconostoc mesenteroides subsp. mesenteroides (strain ATCC 8293 / DSM 20343 / BCRC 11652 / CCM 1803 / JCM 6124 / NCDO 523 / NBRC 100496 / NCIMB 8023 / NCTC 12954 / NRRL B-1118 / 37Y)

Class: Lipid metabolism

Sub-pathway: malonyl-CoA from acetyl-CoA
Step 1 of 1: Acetyl-coenzyme A carboxylase carboxyl transferase subunit beta, gene accD (LEUM_0318), UniProt Q03ZC9, EC 2.1.3.15
  N(6)-carboxybiotinyl-L-lysyl-[protein] + acetyl-CoA = N(6)-biotinyl-L-lysyl-[protein] + malonyl-CoA [RHEA:54728]
  Cofactors: Zn(2+)
  Location: Cytoplasm
  Function: Component of the acetyl coenzyme A carboxylase (ACC) complex. Biotin carboxylase (BC) catalyzes the carboxylation of biotin on its carrier protein (BCCP) and then the CO(2) group is transferred by the transcarboxylase to acetyl-CoA to form malonyl-CoA.
  Evidence for the pathway: by sequence model
